# Biosynthesis of secondary metabolites (part 28 of 29)
KEGG reference pathway map01110

Further reactions:
dTDP-4-amino-2,4-dideoxy-beta-L-xylose <=> dTDP-4-oxo-2-deoxy-beta-L-xylose. Reaction R11475: dTDP-4-amino-2,4-dideoxy-beta-L-xylose + 2-Oxoglutarate <=> dTDP-4-oxo-2-deoxy-beta-L-xylose + L-Glutamate [EC 2.6.1.-]. Catalysed by dTDP-4-amino-4,6-dideoxy-D-glucose/dTDP-4-amino-2,4-dideoxy-beta-L-xylose transaminase (calS13, atmS13, K21328).
dTDP-4-amino-2,4-dideoxy-beta-L-xylose <=> dTDP-4-methylamino-2,4-dideoxy-beta-L-xylose. Reaction R11476: S-Adenosyl-L-methionine + dTDP-4-amino-2,4-dideoxy-beta-L-xylose <=> S-Adenosyl-L-homocysteine + dTDP-4-methylamino-2,4-dideoxy-beta-L-xylose [EC 2.1.1.-]. Catalysed by dTDP-4-amino-2,4-dideoxy-beta-L-xylose N-methyltransferase (calS10, atmS10, K21335).
Narcotoline hemiacetal <=> Narcotoline. Reaction R11696: Narcotoline hemiacetal + NAD+ <=> Narcotoline + NADH + H+ [EC 1.1.1.415]. Catalysed by noscapine synthase (SDR1, NOS, K22098).
Narcotoline <=> alpha-Narcotine. Reaction R12262: Narcotoline + S-Adenosyl-L-methionine <=> alpha-Narcotine + S-Adenosyl-L-homocysteine [EC 2.1.1.352]. Catalysed by 3-O-acetyl-4'-O-demethylpapaveroxine 4'-O-methyltransferase subunit OMT2 (OMT2, K23157); 3-O-acetyl-4'-O-demethylpapaveroxine 4'-O-methyltransferase subunit OMT3 (OMT3, K23158).
3-(Aminomethyl)indole <=> (1H-Indol-3-yl)-N-methylmethanamine. Reaction R11698: S-Adenosyl-L-methionine + 3-(Aminomethyl)indole <=> S-Adenosyl-L-homocysteine + (1H-Indol-3-yl)-N-methylmethanamine [EC 2.1.1.340]. Catalysed by 3-aminomethylindole N-methyltransferase (NMT, K21937).
(1H-Indol-3-yl)-N-methylmethanamine <=> Gramine. Reaction R11699: S-Adenosyl-L-methionine + (1H-Indol-3-yl)-N-methylmethanamine <=> S-Adenosyl-L-homocysteine + Gramine [EC 2.1.1.340]. Catalysed by 3-aminomethylindole N-methyltransferase (NMT, K21937).
(S)-Norlaudanine <=> (S)-Norreticuline. Reaction R11731: (S)-Norreticuline + S-Adenosyl-L-methionine <=> (S)-Norlaudanine + S-Adenosyl-L-homocysteine [EC 2.1.1.-]. Catalysed by norreticuline-7-O-methyltransferase (N7OMT, K22088).
Links (S)-Norlaudanine and (S)-Tetrahydropapaverine. Reaction R11740: (S)-Norlaudanine + S-Adenosyl-L-methionine <=> (S)-Tetrahydropapaverine + S-Adenosyl-L-homocysteine.
Papaverine <=> (S)-Tetrahydropapaverine. Reaction R11748: (S)-Tetrahydropapaverine + 2 Oxygen <=> Papaverine + 2 Hydrogen peroxide [EC 1.3.3.8]. Catalysed by tetrahydroprotoberberine oxidase / dihydrobenzophenanthridine oxidase (STOX, DBOX, K22089).
Norcraugsodine <=> Norbelladine. Reaction R11751: Norcraugsodine + NADPH + H+ <=> Norbelladine + NADP+ [EC 1.4.1.-]. Catalysed by noroxomaritidine/norcraugsodine reductase (NR, K22090).
Norbelladine <=> 4'-O-Methylnorbelladine. Reaction R08437: Norbelladine + S-Adenosyl-L-methionine <=> 4'-O-Methylnorbelladine + S-Adenosyl-L-homocysteine [EC 2.1.1.336]. Catalysed by norbelladine O-methyltransferase (N4OMT, K21311).
4'-O-Methylnorbelladine <=> N-Demethylnarwedine. Reaction R08440: 4'-O-Methylnorbelladine + [Reduced NADPH---hemoprotein reductase] + Oxygen <=> N-Demethylnarwedine + [Oxidized NADPH---hemoprotein reductase] + 2 H2O [EC 1.14.19.-]. Catalysed by noroxomaritidine synthase (CYP96T1, K21208).
Links N-Demethylnarwedine and Norgalanthamine. Reaction R08442: N-Demethylnarwedine + NADPH <=> Norgalanthamine + NADP+ [EC 1.1.1.-].
Links Norgalanthamine and Galanthamine. Reaction R08441: Norgalanthamine + S-Adenosyl-L-methionine <=> Galanthamine + S-Adenosyl-L-homocysteine [EC 2.1.1.-].
4'-O-Methylnorbelladine <=> (4aR,10bS)-Noroxomaritidine. Reaction R11483: 4'-O-Methylnorbelladine + [Reduced NADPH---hemoprotein reductase] + Oxygen <=> (4aR,10bS)-Noroxomaritidine + [Oxidized NADPH---hemoprotein reductase] + 2 H2O [EC 1.14.19.50]. Catalysed by noroxomaritidine synthase (CYP96T1, K21208).
Reaction R11754: (4aR,10bS)-Noroxomaritidine <=> (4aR,10bS)-Normaritidine.
Dihydro-4-coumaroyl-CoA <=> p-Coumaroyl-CoA. Reaction R12112: Dihydro-4-coumaroyl-CoA + NADP+ <=> p-Coumaroyl-CoA + NADPH + H+ [EC 1.3.1.117]. Enzyme: hydroxycinnamoyl-CoA reductase.
Dihydro-4-coumaroyl-CoA <=> Phloretin. Reaction R12117: Dihydro-4-coumaroyl-CoA + 3 Malonyl-CoA <=> Phloretin + 4 CoA + 3 CO2 [EC 2.3.1.74]. Catalysed by chalcone synthase (CHS, K00660).
Phloretin <=> Phlorizin. Reaction R12088: UDP-glucose + Phloretin <=> UDP + Phlorizin [EC 2.4.1.357]. Catalysed by phlorizin synthase (PGT1, K22845).
9-Hydroxy-12-oxo-10(E),15(Z)-octadecadienoic acid <=> 9-Hydroxy-12-oxo-15(Z)-octadecenoic acid. Reaction R12141: 9-Hydroxy-12-oxo-10(E),15(Z)-octadecadienoic acid + NADPH + H+ <=> 9-Hydroxy-12-oxo-15(Z)-octadecenoic acid + NADP+ [EC 1.3.1.-]. Catalysed by chloroplastic oxoene reductase (CEQORH, K00224).
Bilirubin <=> Biliverdin. Reaction R12481: Bilirubin + Oxidised coenzyme F420-(gamma-Glu)n <=> Biliverdin + Reduced coenzyme F420-(gamma-Glu)n [EC 1.3.98.-]. Catalysed by F420H(2)-dependent biliverdin reductase (K23825).
Abieta-8,11,13-triene <=> Ferruginol. Reaction R12652: Abieta-8,11,13-triene + [Reduced NADPH---hemoprotein reductase] + Oxygen <=> Ferruginol + [Oxidized NADPH---hemoprotein reductase] + H2O [EC 1.14.14.175]. Catalysed by ferruginol synthase (CYP76AH1, K20513); ferruginol synthase / ferruginol monooxygenase (CYP76AH24, K22636).
Ferruginol <=> Miltiradiene. Reaction R10727: Miltiradiene <=> Abieta-8,11,13-triene.
Ferruginol <=> 11-Hydroxyferruginol. Reaction R11951: Ferruginol + [Reduced NADPH---hemoprotein reductase] + Oxygen <=> 11-Hydroxyferruginol + [Oxidized NADPH---hemoprotein reductase] + H2O [EC 1.14.14.60]. Catalysed by ferruginol monooxygenase / sugiol synthase (CYP76AH3, K22635); ferruginol synthase / ferruginol monooxygenase (CYP76AH24, K22636).
11-Hydroxyferruginol <=> Carnosic acid. Reaction R11973: 11-Hydroxyferruginol + 3 [Reduced NADPH---hemoprotein reductase] + 3 Oxygen <=> Carnosic acid + 3 [Oxidized NADPH---hemoprotein reductase] + 4 H2O [EC 1.14.14.61]. Catalysed by carnosic acid synthase (CYP76AK6, K22638).
11-Hydroxyferruginol <=> 11-Hydroxysugiol. Reaction R11990: 11-Hydroxyferruginol + 2 [Reduced NADPH---hemoprotein reductase] + 2 Oxygen <=> 11-Hydroxysugiol + 2 [Oxidized NADPH---hemoprotein reductase] + 3 H2O [EC 1.14.14.65]. Catalysed by ferruginol monooxygenase / sugiol synthase (CYP76AH3, K22635).
11-Hydroxysugiol <=> 11,20-Dihydroxysugiol. Reaction R11979: 11-Hydroxysugiol + [Reduced NADPH---hemoprotein reductase] + Oxygen <=> 11,20-Dihydroxysugiol + [Oxidized NADPH---hemoprotein reductase] + H2O [EC 1.14.14.67]. Catalysed by 11-hydroxysugiol 20-monooxygenase (CYP76AK1, K22637).
Ferruginol <=> Salviol. Reaction R11974: Ferruginol + [Reduced NADPH---hemoprotein reductase] + Oxygen <=> Salviol + [Oxidized NADPH---hemoprotein reductase] + H2O [EC 1.14.14.62]. Catalysed by salviol synthase (CYP71BE52, K22634).
Ferruginol <=> Sugiol. Reaction R11977: Ferruginol + 2 [Reduced NADPH---hemoprotein reductase] + 2 Oxygen <=> Sugiol + 2 [Oxidized NADPH---hemoprotein reductase] + 3 H2O [EC 1.14.14.65]. Catalysed by ferruginol monooxygenase / sugiol synthase (CYP76AH3, K22635).
Sugiol <=> 11-Hydroxysugiol. Reaction R11988: Sugiol + [Reduced NADPH---hemoprotein reductase] + Oxygen <=> 11-Hydroxysugiol + [Oxidized NADPH---hemoprotein reductase] + H2O [EC 1.14.14.60]. Catalysed by ferruginol monooxygenase / sugiol synthase (CYP76AH3, K22635).
Ferruginol <=> Pisiferic acid. Reaction R11989: Ferruginol + 3 [Reduced NADPH---hemoprotein reductase] + 3 Oxygen <=> Pisiferic acid + 3 [Oxidized NADPH---hemoprotein reductase] + 4 H2O [EC 1.14.14.61]. Catalysed by carnosic acid synthase (CYP76AK6, K22638).
Dihydro-heme d1 <=> Heme d1. Reaction R12698: Dihydro-heme d1 + Acceptor <=> Heme d1 + Reduced acceptor. Catalysed by dihydro-heme d1 dehydrogenase (nirN, K24867).
Links Agroclavine and Elymoclavine. Reaction R12827: Agroclavine + NADPH + H+ + Oxygen <=> Elymoclavine + NADP+ + H2O [EC 1.14.13.-].
Elymoclavine <=> Paspalic acid. Reaction R12828: Elymoclavine + 2 NADPH + 2 H+ + 2 Oxygen <=> Paspalic acid + 2 NADP+ + 3 H2O [EC 1.14.13.-]. Catalysed by cytochrome P450 monooxygenase CloA (CLOA, K25463).
Cucurbitacin D <=> Cucurbitacin B. Reaction R12840: Cucurbitacin D + Acetyl-CoA <=> Cucurbitacin B + CoA [EC 2.3.1.-]. Catalysed by cucurbitacin acetyltransferase (ACT, K25491).
Cucurbitacin I <=> Cucurbitacin E. Reaction R12841: Cucurbitacin I + Acetyl-CoA <=> Cucurbitacin E + CoA [EC 2.3.1.-]. Catalysed by cucurbitacin acetyltransferase (ACT, K25491).
Deacetylcucurbitacin C <=> Cucurbitacin C. Reaction R12845: Deacetylcucurbitacin C + Acetyl-CoA <=> Cucurbitacin C + CoA [EC 2.3.1.-]. Catalysed by cucurbitacin acetyltransferase (ACT, K25491).
Phenyllactate <=> Phenyllactylglucose. Reaction R12916: Phenyllactate + UDP-glucose <=> Phenyllactylglucose + UDP [EC 2.4.1.399, 2.4.1.-]. Catalysed by phenyllactate glucosyltransferase (UGT1, K25582).
Phenyllactylglucose + Tropine <=> Littorine. Reaction R08432: Tropine + Phenyllactylglucose <=> Littorine + D-Glucose [EC 2.4.1.400, 2.3.1.-]. Catalysed by littorine synthase (LS, K25583).
Littorine <=> Hyoscyamine aldehyde. Reaction R12954: Littorine + [Reduced NADPH---hemoprotein reductase] + Oxygen <=> Hyoscyamine aldehyde + [Oxidized NADPH---hemoprotein reductase] + 2 H2O [EC 1.14.14.195]. Catalysed by littorine mutase (CYP80F1, K25584).
Reaction R08434: Hyoscyamine aldehyde <=> L-Hyoscyamine. Catalysed by hyoscyamine dehydrogenase (HDH, K25998).
L-Hyoscyamine <=> (6S)-Hydroxyhyoscyamine. Reaction R03812: L-Hyoscyamine + 2-Oxoglutarate + Oxygen <=> (6S)-Hydroxyhyoscyamine + Succinate + CO2 [EC 1.14.11.11]. Catalysed by hyoscyamine (6S)-dioxygenase / 6beta-hydroxyhyoscyamine epoxidase (H6H, K12692).
(6S)-Hydroxyhyoscyamine <=> Scopolamine. Reaction R03737: (6S)-Hydroxyhyoscyamine + 2-Oxoglutarate + Oxygen <=> Scopolamine + Succinate + CO2 + H2O [EC 1.14.20.13]. Catalysed by hyoscyamine (6S)-dioxygenase / 6beta-hydroxyhyoscyamine epoxidase (H6H, K12692).
Links Long-chain (3R)-3-hydroxyacyl-[acyl-carrier protein] and Long-chain trans-2-enoyl-[acyl-carrier protein]. Reaction R13260: Long-chain (3R)-3-hydroxyacyl-[acyl-carrier protein] <=> Long-chain trans-2-enoyl-[acyl-carrier protein] + H2O [EC 4.2.1.-]. Catalysed by meromycolic acid (3R)-3-hydroxyacyl-[acyl-carrier protein] dehydratase HadA (hadA, K27071); meromycolic acid (3R)-3-hydroxyacyl-[acyl-carrier protein] dehydratase HadB (hadB, K27072); meromycolic acid (3R)-3-hydroxyacyl-[acyl-carrier protein] dehydratase HadAB (hadAB, K27689).
Links Very-long-chain (3R)-3-hydroxyacyl-[acyl-carrier protein] and Very-long-chain 3-oxoacyl-[acyl-carrier protein]. Reaction R13263: Very-long-chain (3R)-3-hydroxyacyl-[acyl-carrier protein] + NADP+ <=> Very-long-chain 3-oxoacyl-[acyl-carrier protein] + NADPH + H+ [EC 1.1.1.-]. Catalysed by meromycolic acid 3-oxoacyl-[acyl-carrier protein] reductase (mabA, K11610).
Links Very-long-chain (3R)-3-hydroxyacyl-[acyl-carrier protein] and Very-long-chain trans-2-enoyl-[acyl-carrier protein]. Reaction R13264: Very-long-chain (3R)-3-hydroxyacyl-[acyl-carrier protein] <=> Very-long-chain trans-2-enoyl-[acyl-carrier protein] + H2O [EC 4.2.1.-]. Catalysed by meromycolic acid (3R)-3-hydroxyacyl-[acyl-carrier protein] dehydratase HadA (hadA, K27071); meromycolic acid (3R)-3-hydroxyacyl-[acyl-carrier protein] dehydratase HadB (hadB, K27072); meromycolic acid (3R)-3-hydroxyacyl-[acyl-carrier protein] dehydratase HadAB (hadAB, K27689).
Links Very-long-chain acyl-[acyl-carrier protein] and Very-long-chain trans-2-enoyl-[acyl-carrier protein]. Reaction R13265: Very-long-chain acyl-[acyl-carrier protein] + NAD+ <=> Very-long-chain trans-2-enoyl-[acyl-carrier protein] + NADH + H+ [EC 1.3.1.118]. Catalysed by meromycolic acid enoyl-[acyl-carrier protein] reductase (inhA, K11611).
Meromycolic acid <=> Meromycoloyl-[acp Pks13]. Reaction R13274: ATP + Meromycolic acid + Acyl-carrier protein <=> AMP + Diphosphate + Meromycoloyl-[acp Pks13] [EC 6.2.1.-]. Catalysed by fatty acyl-AMP ligase FadD32 (fadD32, K12428).
Trehalose mycolic-beta-ketoester <=> Trehalose monomycolate. Reaction R13276: Trehalose monomycolate + NADP+ <=> Trehalose mycolic-beta-ketoester + NADPH + H+. Catalysed by mycolic acid reductase (cmrA, K27306).
Trehalose monomycolate <=> Trehalose dimycolate + alpha,alpha-Trehalose. Reaction R13277: 2 Trehalose monomycolate <=> alpha,alpha-Trehalose + Trehalose dimycolate [EC 2.3.1.122]. Catalysed by diacylglycerol O-acyltransferase / trehalose O-mycolyltransferase / mycolyltransferase Ag85 (fbp, K18851).
Trehalose dimycolate <=> Mycolic acid. Reaction R13279: Trehalose dimycolate + H2O <=> Mycolic acid + Trehalose monomycolate. Catalysed by trehalose dimycolate hydrolase (tdmh, K27308); trehalose dimycolate hydrolase (cut3, tdmh, K27359).
Reaction R13341: 11-Demethylbrucine <=> Brucine. Catalysed by hydroxystrychnine O-methyltransferase (OMT, K27787).
Rhazimol <=> Akuammiline. Reaction R13362: Acetyl-CoA + Rhazimol <=> CoA + Akuammiline [EC 2.3.1.322]. Catalysed by akuammiline synthase 1 (AKS1, K27839); akuammiline synthase 2 (AKS2, K27840).
Rhazimol <=> Rhazimal. Reaction R13377: Rhazimol + NADP+ <=> Rhazimal + NADPH + H+ [EC 1.1.1.440]. Catalysed by rhazimal reductase (RHR, K27860).
L-beta-Phenylalanine <=> beta-Phenylalanoyl-CoA. Reaction R13496: ATP + L-beta-Phenylalanine + CoA <=> AMP + Diphosphate + beta-Phenylalanoyl-CoA [EC 6.2.1.78]. Catalysed by (3R)-beta-phenylalanine---CoA ligase / medium-chain acyl-CoA ligase (K28328); (3R)-beta-phenylalanine---CoA ligase (PCL, K28367).
Ecgonone <=> Ecgonone methyl ester. Reaction R13502: S-Adenosyl-L-methionine + Ecgonone <=> S-Adenosyl-L-homocysteine + Ecgonone methyl ester [EC 2.1.1.403]. Catalysed by methylecgonone synthase (MT4, K28316).
4-(1-Methyl-2-pyrrolidinyl)-3-oxobutanoate <=> Tropinone. Reaction R13546: 4-(1-Methyl-2-pyrrolidinyl)-3-oxobutanoate + [Reduced NADPH---hemoprotein reductase] + Oxygen <=> Ecgonone + [Oxidized NADPH---hemoprotein reductase] + 2 H2O [EC 1.14.14.194]. Catalysed by ecgonone synthase (CYP82M3, K25581); ecgonone synthase (CYP81AN15, K28354).
8-Dehydroxythienamycin <=> PS-5. Reaction R13548: 8-Dehydroxythienamycin + Acetyl-CoA <=> PS-5 + CoA [EC 2.3.1.-]. Catalysed by N-acetyltransferase (thnF, cmmF, K18566).
5,20-Epoxytaxa-11-en-4alpha-yl acetate <=> 5,20-Epoxy-9alpha-hydroxytaxa-11-en-4alpha-yl acetate. Reaction R13550: 5,20-Epoxytaxa-11-en-4alpha-yl acetate + [Reduced NADPH---hemoprotein reductase] + Oxygen <=> 5,20-Epoxy-9alpha-hydroxytaxa-11-en-4alpha-yl acetate + [Oxidized NADPH---hemoprotein reductase] + H2O [EC 1.14.14.185]. Catalysed by taxane 9alpha-hydroxylase (CYP725A22, K27503).
Links 5,20-Epoxy-9alpha-hydroxytaxa-11-en-4alpha-yl acetate and 5,20-Epoxy-9-oxotaxa-11-en-4alpha-yl acetate. Reaction R13551: 5,20-Epoxy-9alpha-hydroxytaxa-11-en-4alpha-yl acetate + 2-Oxoglutarate + Oxygen <=> 5,20-Epoxy-9-oxotaxa-11-en-4alpha-yl acetate + Succinate + CO2 + H2O [EC 1.14.20.16]. Enzyme: 4alpha,5beta-5,20-epoxytax-11-ene-4,9-diol 9-dehydrogenase.
8-Dehydroxythienamycin <=> Thienamycin. Reaction R13553: 8-Dehydroxythienamycin + 2-Oxoglutarate + Oxygen <=> Thienamycin + Succinate + CO2 [EC 1.14.20.-]. Catalysed by 2-oxoglutarate-dependent dioxygenase (thnQ, cmmQ, K18562).
Links (11R)-Carlactonoic acid and (11R)-Methyl carlactonoate. Reaction R13561: (11R)-Carlactonoic acid + S-Adenosyl-L-methionine <=> (11R)-Methyl carlactonoate + S-Adenosyl-L-homocysteine [EC 2.1.1.-]. Catalysed by carlactonoate methyltransferase (CLAMT, K28535).
Links (11R)-Methyl carlactonoate and (11R)-Hydroxymethyl carlactonoate. Reaction R13562: (11R)-Methyl carlactonoate + 2-Oxoglutarate + Oxygen <=> (11R)-Hydroxymethyl carlactonoate + Succinate + CO2 [EC 1.14.11.-]. Catalysed by methylcarlactonoate oxidoreductase (LBO1, K28536).
Reaction R13649: Jasmone <=> (Z,S)-Jasmolone. Catalysed by jasmone hydroxylase (CYP71AT148, JMH, K29093).
Reaction R13659: 10-Carboxychrysanthemic acid <=> Pyrethric acid. Catalysed by 10-carboxychrysanthemic acid 10-methyltransferase (CCMT, K29099).
Links Dihydrochelerythrine and Chelerythrine. Reaction R13762: Dihydrochelerythrine + Oxygen <=> Chelerythrine + Hydrogen peroxide [EC 1.5.3.12]. Catalysed by tetrahydroprotoberberine oxidase / dihydrobenzophenanthridine oxidase (STOX, DBOX, K22089).
Links Sinigrin and N-(Sulfonatooxy)prop-2-enimidothioate. Reaction R13778: Sinigrin + H2O <=> N-(Sulfonatooxy)prop-2-enimidothioate + D-Glucose [EC 3.2.1.147]. Catalysed by myrosinase (K01237).
Links Benzyl isothiocyanate and Benzylamine. Reaction R13783: Benzyl isothiocyanate + H2O <=> Benzylamine + Carbonyl sulfide. Catalysed by isothiocyanate hydrolase (saxA, K29249).
Links Sinigrin and Sinigrin-6-phosphate. Reaction R13791: Sinigrin + Protein N(pi)-phospho-L-histidine <=> Sinigrin-6-phosphate + Protein histidine [EC 2.7.1.-]. Catalysed by beta-glucoside PTS system EIICBA component (bglF, bglP, K02757).
Links Indolyl-N-(sulfonatooxy)methanimidothioate and 3-Indoleacetonitrile. Reaction R13794: Indolyl-N-(sulfonatooxy)methanimidothioate <=> 3-Indoleacetonitrile + Sulfate + Sulfur. Catalysed by thiohydroximate-O-sulfate sulfate/sulfur-lyase (nitrile-forming) (NSP, K26380).
UDP-glucose <=> D-Glucose 1-phosphate. Reaction R00287: UDP-glucose + H2O <=> UMP + D-Glucose 1-phosphate [EC 3.6.1.45, 3.6.1.9]. Catalysed by ectonucleotide pyrophosphatase/phosphodiesterase family member 1/3 (ENPP1_3, CD203, K01513).
UDP-glucose <=> D-Glucose 1-phosphate. Reaction R00289: UTP + D-Glucose 1-phosphate <=> Diphosphate + UDP-glucose [EC 2.7.7.64, 2.7.7.9]. Catalysed by UTP--glucose-1-phosphate uridylyltransferase (UGP2, galU, K00963); UDP-sugar pyrophosphorylase (USP, K12447); UTP---glucose-1-phosphate uridylyltransferase (cugP, K28660).
UDP-glucose <=> Amylose. Reaction R00292: UDP-glucose + Amylose <=> UDP + Amylose [EC 2.4.1.11, 2.4.1.242]. Catalysed by glycogen synthase (GYS, K00693); glycogenin (GYG1, GYG2, K00750); granule-bound starch synthase (WAXY, K13679); glycogen synthase (K16150); glycogen phosphorylase/synthase (K16153); glycogen synthase (glgA, K20812).
D-Fructose <=> D-Fructose 6-phosphate. Reaction R00760: ATP + D-Fructose <=> ADP + D-Fructose 6-phosphate [EC 2.7.1.1, 2.7.1.4]. Catalysed by hexokinase (HK, K00844); fructokinase (scrK, K00847).
UDP-glucose <=> Sucrose 6'-phosphate. Reaction R00766: UDP-glucose + D-Fructose 6-phosphate <=> UDP + Sucrose 6'-phosphate [EC 2.4.1.14]. Catalysed by sucrose-phosphate synthase (sps, SPS, K00696).
Sucrose 6'-phosphate <=> Sucrose. Reaction R00805: Sucrose 6'-phosphate + H2O <=> Sucrose + Orthophosphate [EC 3.1.3.24]. Catalysed by sucrose-6-phosphatase (SPP, K07024).
Sucrose <=> D-Fructose. Reaction R00801: Sucrose + H2O <=> D-Fructose + D-Glucose [EC 3.2.1.10, 3.2.1.20, 3.2.1.26, 3.2.1.48]. Catalysed by alpha-glucosidase (malZ, K01187); beta-fructofuranosidase (INV, sacA, K01193); sucrase-isomaltase (SI, K01203); maltase-glucoamylase (MGAM, K12047); lysosomal alpha-glucosidase (GAA, K12316); neutral alpha-glucosidase C (GANC, K12317); beta-fructofuranosidase (CINV, K28898).
Sucrose <=> UDP-glucose. Reaction R00806: UDP-glucose + D-Fructose <=> UDP + Sucrose [EC 2.4.1.13]. Catalysed by sucrose synthase (SUS, K00695).
UDP-glucose <=> alpha,alpha'-Trehalose 6-phosphate. Reaction R02737: UDP-glucose + alpha-D-Glucose 6-phosphate <=> UDP + alpha,alpha'-Trehalose 6-phosphate [EC 2.4.1.15]. Catalysed by trehalose 6-phosphate synthase (otsA, K00697); trehalose 6-phosphate synthase/phosphatase (TPS, K16055).
alpha,alpha'-Trehalose 6-phosphate <=> alpha,alpha-Trehalose. Reaction R02778: alpha,alpha'-Trehalose 6-phosphate + H2O <=> alpha,alpha-Trehalose + Orthophosphate [EC 3.1.3.12]. Catalysed by trehalose 6-phosphate phosphatase (otsB, K01087); trehalose 6-phosphate synthase/phosphatase (TPS, K16055).
Links UDP-glucose and UDP-6-sulfoquinovose. Reaction R05775: UDP-glucose + Sulfite <=> UDP-6-sulfoquinovose + H2O [EC 3.13.1.1]. Catalysed by UDP-sulfoquinovose synthase (SQD1, sqdB, K06118).
UDP-glucose <=> UDP-3-ketoglucose. Reaction R06594: UDP-glucose + NAD+ <=> UDP-3-ketoglucose + NADH + H+ [EC 1.1.1.-]. Catalysed by oxidoreductase (rifL, asm44, K16015); dehydrogenase (kanC, K20571).
UDP-3-ketoglucose <=> UDP-kanosamine. Reaction R06586: UDP-3-ketoglucose + L-Glutamate <=> UDP-kanosamine + 2-Oxoglutarate [EC 2.6.1.-]. Catalysed by 3-amino-5-hydroxybenzoate synthase (rifK, asm24, K16016); aminotransferase (kanD, K20572).
Reaction R06587: UDP-kanosamine <=> Kanosamine. Catalysed by AHBA synthesis associated protein (rifM, asm45, K16017).
Reaction R03682: Hemoglobin + Oxygen <=> Oxyhemoglobin.
Reaction R03684: Hemoglobin <=> Globin + Heme.
Reaction R04225: (S)-3-Methyl-2-oxopentanoic acid + Enzyme N6-(lipoyl)lysine <=> [Dihydrolipoyllysine-residue (2-methylpropanoyl)transferase] S-(2-methylbutanoyl)dihydrolipoyllysine + CO2 [EC 1.2.4.4]. Catalysed by 2-oxoisovalerate dehydrogenase E1 component subunit alpha (BCKDHA, bkdA1, K00166); 2-oxoisovalerate dehydrogenase E1 component subunit beta (BCKDHB, bkdA2, K00167); 2-oxoisovalerate dehydrogenase E1 component (bkdA, K11381).
Reaction R05090: Iridotrial <=> 7-Deoxyloganetin.
Reaction R06318: 5,20-Epoxy-9-oxotaxa-11-en-4alpha-yl acetate <=> 10-Deacetyl-1-deoxybaccatin III.
Reaction R06319: Taxa-4(20),11(12)-dien-5alpha-acetoxy-10beta-ol <=> Baccatin III.
Reaction R06732: 4-(1-Methyl-2-pyrrolidinyl)-3-oxobutanoate <=> Hygrine + CO2. Non-enzymatic.
Reaction R06733: 4-(1-Methyl-2-pyrrolidinyl)-3-oxobutanoate <=> Tropinone. Catalysed by ecgonone synthase (CYP82M3, K25581).
Reaction R06744: L-Phenylalanine <=> Tropate.
Reaction R06745: trans-Cinnamate <=> Cocaine.
Reaction R07270: Prephytoene diphosphate <=> all-trans-Phytoene + Diphosphate [EC 2.5.1.32]. Catalysed by 15-cis-phytoene synthase (crtB, K02291); 15-cis-phytoene synthase / lycopene beta-cyclase (AL2, K17841).
Reaction R07505: Episterol + 2 Ferrocytochrome b5 + Oxygen + 2 H+ <=> 5,7,24(28)-Ergostatrienol + 2 Ferricytochrome b5 + 2 H2O. Catalysed by Delta7-sterol 5-desaturase (SC5DL, ERG3, K00227).
Reaction R07618: Enzyme N6-(dihydrolipoyl)lysine + NAD+ <=> Enzyme N6-(lipoyl)lysine + NADH + H+ [EC 1.8.1.4]. Catalysed by dihydrolipoyl dehydrogenase (DLD, lpd, K00382).
Reaction R08371: 2 delta-Cadinene <=> Gossypol.
Reaction R08402: Levopimaradiene <=> Ginkgolide A.
Reaction R08427: 4-(1-Methyl-2-pyrrolidinyl)-3-oxobutanoate + 1-Methylpyrrolinium <=> Cuscohygrine + CO2 + H+. Non-enzymatic.
Reaction R08436: Tyramine + 3,4-Dihydroxybenzaldehyde <=> Norcraugsodine + H2O.
Reaction R08439: (4aR,10bS)-Normaritidine <=> Crinine.
Reaction R08660: S-(Hydroxyphenylacetothiohydroximoyl)-L-cysteine + H2O <=> p-Hydroxyphenylacetothiohydroximate + Pyruvate + Ammonia [EC 4.4.1.-]. Catalysed by S-alkyl-thiohydroximate lyase SUR1 (SUR1, RTY, K11819).
Reaction R08661: p-Hydroxyphenylacetothiohydroximate + UDP-glucose <=> p-Hydroxybenzyldesulphoglucosinolate + UDP [EC 2.4.1.195]. Enzyme: N-hydroxythioamide S-beta-glucosyltransferase.
Reaction R08662: p-Hydroxybenzyldesulphoglucosinolate + 3'-Phosphoadenylyl sulfate <=> Sinalbin + Adenosine 3',5'-bisphosphate [EC 2.8.2.-]. Catalysed by aromatic desulfoglucosinolate sulfotransferase (ST5A, SOT16, K11821).
Reaction R08988: beta-Carotene <=> Strigolactone ABC-rings.
Reaction R08998: Psoralen + NADPH + Oxygen + H+ <=> Bergaptol + NADP+ + H2O [EC 1.14.13.-].
Reaction R09016: Umbelliferone <=> Esculetin.
Reaction R09311: (R)-Hemiketal <=> (R)-DNPA + H2O.
Reaction R09469: Ketone <=> Diketone.
Reaction R10672: (E)-4-Hydroxyphenylacetaldehyde oxime + L-Cysteine + NADPH + Oxygen + H+ <=> S-(Hydroxyphenylacetothiohydroximoyl)-L-cysteine + NADP+ + 2 H2O [EC 1.14.14.45]. Catalysed by aromatic aldoxime N-monooxygenase (CYP83B1, K11818).
Reaction R10749: C20821 + Pantetheine <=> OA-6129 A.
Reaction R10754: C20822 <=> C20823.
Reaction R10755: C20823 <=> C20819.
Reaction R10756: C20822 <=> Northienamycin.
Reaction R10884: N-Acetyl-L-2-amino-6-oxopimelate <=> C20911.
Reaction R10885: C20911 <=> C20912.
